5-methyl-3-hydroxy-hexanoyl-ACP (cpd11522) in ModelSEED biochemistry

formula C18H33N2O9PRS, charge -1, mass 485.0

Formed in:
- NADPH + H+ + 5-methyl-3-oxo-hexanoyl-ACP <=> NADP + 5-methyl-3-hydroxy-hexanoyl-ACP (rxn05385, EC 1.1.1.0)
Consumed in:
- 5-methyl-3-hydroxy-hexanoyl-ACP <=> H2O + 5-methyl-trans-hex-2-enoyl-ACP (rxn05386, EC 4.2.1.0)